Relations of Homo sapiens LINC02615 in Comparative Toxicogenomics Database, through Pathway Commons

LINC02615 is affected by gold molecular entity [PMID 34973136]; sodium arsenite [PMID 34032870].